MNXR169953: reaction in the MetaNetX namespace

Reaction: UDP (MNXM1102128) + choloyl-24-O-(beta-D-glucuronate) (MNXM745096) = UDP-alpha-D-glucuronate (MNXM1104890) + cholate (MNXM1371683)
Mass and charge balanced.
Compounds:
- UDP (MNXM1102128; chebi:58223), C9H11N2O12P2, charge -3, SMILES O=C1C=CN([C@@H]2O[C@H](COP(=O)([O-])OP(=O)([O-])[O-])[C@@H](O)[C@H]2O)C(=O)N1
- choloyl-24-O-(beta-D-glucuronate) (MNXM745096; chebi:136900), C30H47O11, charge -1, SMILES C[C@H](CCC(=O)O[C@@H]1O[C@H](C(=O)[O-])[C@@H](O)[C@H](O)[C@H]1O)[C@H]1CC[C@H]2[C@@H]3[C@H](O)C[C@@H]4C[C@H](O)CC[C@]4(C)[C@H]3C[C@H](O)[C@]12C
- UDP-alpha-D-glucuronate (MNXM1104890; chebi:58052), C15H19N2O18P2, charge -3, SMILES O=C1C=CN([C@@H]2O[C@H](COP(=O)([O-])OP(=O)([O-])O[C@H]3O[C@H](C(=O)[O-])[C@@H](O)[C@H](O)[C@H]3O)[C@@H](O)[C@H]2O)C(=O)N1
- cholate (MNXM1371683; chebi:29747), C24H39O5, charge -1, SMILES C[C@H](CCC(=O)[O-])[C@H]1CC[C@H]2[C@@H]3[C@H](O)C[C@@H]4C[C@H](O)CC[C@]4(C)[C@H]3C[C@H](O)[C@]12C

The same reaction in each source database:
- Rhea 52944: cholate + UDP-alpha-D-glucuronate = choloyl-24-O-(beta-D-glucuronate) + UDP
